Organism: Homo sapiens
Source: CORUM
Cell line: HEK293T cells
Purification: coimmunoprecipitation
Reference: PMID 26311497

Subunits (2):
- INSIG1 (insulin induced gene 1): Insulin-induced gene 1 protein
- PAQR3 (progestin and adipoQ receptor family member 3): Progestin and adipoQ receptor family member 3

Complex: INSIG1-PAQR3 complex
Under cholesterol sufficient condition, Insigs act as anchor proteins to retain Scap/SREBP in the ER. Immunoprecipitation of PAQR3 could only bring down Scap but not Insig-1. Likewise, immunoprecipitation of Insig-1 could only bring down Scap but not PAQR3. Overexpression of PAQR3 was able to reduce Insig/Scap interaction in a dose-dependent manner. The results indicated that PAQR3 and Insig can mutually exclusively compete for Scap interaction, leading to either activation of SREBP by anchoring it to the GA (via PAQR3) or inactivation of SREBP by anchoring it to the ER (via Insig). The mutually exclusive interaction between Scap and PAQR3 or Insig-1 is regulated by cholesterol level.
Functions: endoplasmic reticulum; sterol metabolic process
